Pyroptosis (part 1 of 2)

Organism: Homo sapiens
Source: Reactome R-HSA-5620971; GO: pyroptotic inflammatory response (GO:0070269)

Pyroptosis is a form of lytic inflammatory programmed cell death that is triggered by microbial infection or pathological stimuli, such as stroke or cancer (reviewed in Shi J et al. 2017; Man SM et al. 2017; Tang D et al. 2019; Zheng Z & Li G 2020). The process of pyroptosis protects the host from microbial infection but can also lead to pathological inflammation if overactivated. The morphologic characteristics of pyroptosis include cell swelling, rupture of the cell membrane and release of intracellular contents into the extracellular environment. Pyroptosis is also characterized by chromatin condensation, however this is not the key or universal feature of pyroptosis (reviewed in Man SM et al. 2017; Tang D et al. 2019). Pyroptosis is executed by proteins of the gasdermin family, which mediate formation of membrane pores (Liu X et al. 2016; Ding J et al. 2016; Mulvihill E et al. 2018; Broz P et al. 2020). Pyroptosis can be defined as gasdermin-mediated programmed necrotic cell death (Shi J et al. 2017; Galluzzi L et al. 2018). The gasdermin (GSDM) superfamily includes GSDMA, GSDMB, GSDMC, GSDMD, GSDME (or DFNA5) and PJVK (DFNB59) (Kovacs SB & Miao EA 2018). Each protein contains an N-terminal domain with intrinsic necrotic pore-forming activity and a C‑terminal domain reported to inhibit cell death through intramolecular domain association (Liu X et al. 2016; Ding J et al. 2016; Liu Z et al. 2018, 2019; Kuang S et al. 2017). Proteolytic cleavage in the linker connecting the N‑ and C‑terminal domains of gasdermins releases the C‑terminus, allowing the gasdermin N‑terminus to translocate to the cell membrane and oligomerize to form pores (Shi J et al. 2015; Ding J et al. 2016; Sborgi L et al. 2016; Feng S et al. 2018; Yang J et al. 2018; Mulvihill E et al. 2018). Although PJVK (DFNB59) is included to the gasdermin family, it is not known whether PJVK is cleaved and whether the full length or the N-terminal portion of PJVK is responsible for forming membrane pores. The N‑terminal fragments of GSDMs strongly bind to phosphatidylinositol phosphates and weakly to phosphatidylserine, found on the inner leaflet of the plasma membrane (Liu X et al. 2016; Ding J et al. 2016; Mulvihill E et al. 2018). Gasdermins are also able to target cardiolipin, which is often found in mitochondrial membranes and membranes of bacteria (Liu X et al. 2016; Rogers C et al. 2019). The size of the GSDMD pore is estimated to be 10–20 nm (Ding J et al. 2016; Sborgi L et al. 2016). The pore‑forming activity of GSDMs in the cell membrane facilitates the release of inflammatory molecules such as interleukin (IL)‑1β and IL‑18 (mainly in GSDMD-mediated pyroptosis), and eventually leads to cytolysis in mammalian cells, releasing additional proinflammatory cellular contents including danger signals such as high mobility group box‑1 (HMGB1) (Shi J et al. 2015; He W et al. 2015; Evavold CL et al. 2017; Semino C et al. 2018; Volchuk A et al. 2020). Pyroptosis can occur in immune cells such as macrophages, monocytes and dendritic cells and non‑immune cell types such as intestinal epithelial cells, trophoblasts and hepatocytes (Taabazuing CY et al. 2017; Li H et al. 2019; Jia C et al. 2019). GSDME can be cleaved by caspase‑3 (CASP3) to induce pyroptosis downstream of the “apoptotic” machinery (Wang Y et al. 2017; Rogers C et al. 2017), whereas GSDMD is cleaved by inflammatory CASP1, CASP4 and CASP5 in humans, and CASP1, CASP11 in mice to induce pyroptosis associated with inflammasome activation (Shi J et al. 2015; Kayagaki N et al. 2015). CASP3 cleavage of GSDMD results in its inactivation (Taabazuing et al. 2017). In mouse macrophages, CASP8 can also cleave GSDMD and cause pyroptosis when TAK1 is inhibited (Malireddi R et al. 2018; Orning P et al. 2018; Sarhan J et al. 2018), and TAK1 inhibition also leads to GSDME cleavage (Sarhan J et al. 2018). Furthermore, activated CASP8 can drive inflammasome-independent cleavage of both pro-IL-1β and GSDMD downstream of the extrinsic cell death receptor signaling pathway switching apoptotic signaling to GSDMD-dependent pyroptotic-like cell death (Donado CA et al. 2020). The cleavage and activation of GSDMD in neutrophils is mediated by neutrophil elastase (NE or ELANE), which is released from azurophil granules into the cytosol during neutrophil extracellular trap (NET) formation (Kambara H et al. 2018). Further, granzyme A (GZMA) released from cytotoxic T lymphocytes and natural killer (NK) cells specifically target GSDMB for interdomain cleavage to activate GSDMB-dependent pyroptosis in target tumor cells (Zhou Z et al. 2020). Similarly, granzyme B (GZMB) released from cytotoxic T lymphocytes and natural killer (NK) cells, can induce GSDME‑dependent lytic cell death in tumor targets via the CASP3‑mediated cleavage of GSDME (Zhang Z et al. 2020).
This Reactome module describes pyroptotic activities of GSDMD and GSDME. While the N‑terminal domains of mammalian GSDMA, GSDMB, and GSDMC also have the ability to form pores (Feng S et al. 2018; Ruan J et al. 2018), their functions in the induction of pyroptosis, secretion of proinflammatory cytokines or in bactericidal activity in host remain to be studied and are not covered by this Reactome module.
Evidence (PubMed): 32093389, 29362479, 30976076, 29695864, 33033617, 29500178, 31097341, 29177860, 29576317, 26375259, 29898893, 30948788, 30352992, 32188940, 29990470, 27932073, 27281216, 28928145, 32917873, 28462526, 29891674, 31690840, 28392147, 28619472, 31611559, 32268091, 26375003, 27383986, 29539421, 30361383, 30381458, 27418190, 31802832, 32299851, 29195811, 26611636

Parent pathway: Regulated Necrosis

Steps, following the curated links (steps without a link are placed after those that make their inputs), 24 in all:

Step 1. IRF2 or IRF1 binds the GSDMD gene promoter
GSDMD gene + IRF2, IRF1 → IRF2, IRF1:GSDMD gene
Takes place in: nucleoplasm
The transcription factor interferon regulatory factor 2 (IRF2) is essential for the transcriptional activation of gasdermin D (GSDMD) in human and mouse cells (Kayagaki N et al. 2019). IRF2 chromatin immunoprecipitation sequencing (ChIP‑seq) analysis and genome‑wide analysis of IRF2‑binding sequences identified a highly conserved IRF2‑binding site within the GSDMD promoter. A luciferase reporter assay using human embryonic kidney HEK293 cells revealed that IRF2 drives GSDMD promoter activation by binding to its consensus site. IRF2 deficiency markedly reduced GSDMD abundance in mouse bone marrow‑derived macrophages (BDMD) and human EA.hy926 endothelial cells. Further, IRF1 was found to regulate GSDMD gene expression in EA.hy926 cells in the absence of IRF2 (Kayagaki N et al. 2019).
Where:
  IRF2, IRF1 = any of IRF2, IRF1
  IRF2, IRF1:GSDMD gene = complex of GSDMD gene, IRF2, IRF1
Evidence (PubMed): 31113851
Next: step 2

Step 2. GSDMD expression mediated by IRF2, IRF1
GSDMD gene [nucleoplasm] → GSDMD [cytosol]
Positive regulators: IRF2, IRF1:GSDMD gene [nucleoplasm] (active unit: IRF2, IRF1)
Gasdermin D (GSDMD), a key protein in the activation of pyroptosis, is expressed in a wide range of tissues and immune cells. The transcription factor interferon regulatory factor 2 (IRF2) was found to be essential for the transcriptional activation of GSDMD in human and mouse cells (Kayagaki N et al. 2019).
Evidence (PubMed): 31113851
Next: step 3, step 6, step 4, step 5

Step 3. CASP5 cleaves GSDMD
GSDMD → GSDMD(276-484) + GSDMD(1-275)
Takes place in: cytosol
Catalyst: CASP5 tetramer, cysteine-type endopeptidase activity (EC 3.4.22.-)
Inhibited by: Caspase-3
Caspase-5 (CASP5), along with caspase-4 (CASP4), is activated in response to cytosolic bacterial lipopolysaccharide (LPS) (Shi J et al. 2014, 2015; Vigano E et al. 2015; Lagrange B et al. 2018). Once activated, CASP5 cleaves gasdermin D (GSDMD) at aspartic acid 275 (D275) within the central linker region, generating a 31-kDa N-terminal fragment (GSDMD(1–275)) and a 22-kDa C-terminal fragment (GSDMD(276–484)) (Shi J et al. 2015; Ding J et al. 2016; Liu Z et al. 2019; Yang J et al. 2018; Kuang S et al. 2017; Zhao Y et al., 2018; Wang K et al., 2020). The N-terminal fragment has pore-forming activity and inserts into lipid membranes to form 10–16 nm pores, leading to pyroptotic cell death (Liu X et al., 2016; Ding J et al., 2016; Sborgi L et al., 2016; Aglietti RA et al., 2016; Feng S et al. 2018). The C-terminal fragment maintains an autoinhibitory interaction with the N-terminal domain in full-length GSDMD, and its cleavage by inflammatory caspases, CASP4 or CASP5, releases this inhibition, enabling pyroptosis (Shi J et al. 2015; Ding J et al. 2016; Liu Z et al. 2019; Yang J et al. 2018; Kuang S et al. 2017; Wang K et al., 2020). Further, GSDMD binding can enhance the catalytic activity of CASP4 by stabilizing its active dimer, suggesting a similar mechanism may apply to CASP5 (Wang K et al. 2020). The expression of GSDMD (1-275), but not the C-terminal fragment of GSDMD (276-484), induced pyroptosis in human embryonic kidney 293 (HEK293) cells (Shi J et al. 2015). In addition to causing membrane rupture, GSDMD pores allow for the secretion of proinflammatory cytokines IL-1β and IL-18, amplifying the immune response in mammals (Shi J et al. 2015; Kayagaki N et al., 2015; Ding J et al. 2016; Evavold CL et al. 2018; reviewed by Broz P et al., 2020; Liu X et al., 2021). Caspase-11, the murine ortholog of human CASP4 and CASP5, similarly cleaves Gsdmd, triggering pyroptosis in mice indicating a conserved mechanism of GSDMD-mediated cell death across species (Shi J et al. 2015; Kayagaki N et al. 2015).
Where:
  CASP5 tetramer = complex of 2 Caspase-5 p10/p20 dimer
  Caspase-5 p10/p20 dimer = complex of CASP5(347-434), CASP5(137-327)
  Caspase-3 = complex of 2 Caspase-3 heterodimer
  Caspase-3 heterodimer = complex of CASP3(29-175), CASP3(176-277)
Evidence (PubMed): 29990470, 26508369, 33692549, 32109412, 31097341, 28928145, 27281216, 29177860, 29891674, 27339137, 26375259, 31690840, 25119034, 26375003, 27383986, 27418190, 29195811
Follows, from another pathway: CASP5 autocatalysis on LPS micelles (in CASP5 inflammasome assembly)
Next: step 7, step 12, step 11

Step 4. CASP4 cleaves GSDMD
GSDMD → GSDMD(276-484) + GSDMD(1-275)
Takes place in: cytosol
Catalyst: activated CASP4, cysteine-type endopeptidase activity (EC 3.4.22.-)
Inhibited by: Caspase-3
Caspase-4 (CASP4) is activated by autoproteolysis upon direct sensing of intracellular bacterial lipopolysaccharide (LPS) (Shi J et al. 2014, 2015; Kajiwara Y et al. 2014; Casson CN et al. 2015; Vigano E et al. 2015; Lagrange B et al. 2018; Wang K et al. 2020). Once activated, CASP4 cleaves gasdermin D (GSDMD), which is also a substrate of CASP1, CASP5, and Casp11, a murine homolog of human CASP4/CASP5 (Shi J et al., 2015; Kayagaki N et al., 2015; Zhao Y et al., 2018; Wang K et al., 2020). This cleavage releases a cytotoxic N-terminal fragment (GSDMD(1–275)) that oligomerizes to form pores in lipid membranes, and a C-terminal fragment (GSDMD(276–484)) that normally inhibits the pore-forming activity through inhibitory binding to the N-terminus (Shi J et al., 2015; Kayagaki N et al., 2015; Ding J et al. 2016; Liu Z et al. 2019; Yang J et al. 2018; Kuang S et al. 2017; Wang K et al. 2020). The N-terminal fragment forms membrane pores of 10-20  nm, triggering pyroptotic cell death and facilitating the release of IL-1β and IL-18 in mammalian cells (Liu X et al., 2016; Ding J et al. 2016; Sborgi L et al. 2016; Aglietti RA et al., 2016; Evavold CL et al. 2018; Downs KP et al. 2020; Xia S et al., 2021; Dai Z et al., 2023). Expression of GSDMD(1–275) alone is sufficient to induce pyroptosis, while the C-terminal fragment blocks this process (Shi J et al. 2015). Further, GSDMD binding to CASP4 enhances CASP4 catalytic activity by stabilizing the dimeric active form (Wang K et al. 2020).
Where:
  activated CASP4 = complex of 2 Caspase-4 p20:p10 dimer
  Caspase-4 p20:p10 dimer = complex of CASP4 p20, CASP4 p10
Evidence (PubMed): 26508369, 32109412, 31097341, 33187725, 28928145, 27281216, 29177860, 29891674, 25964352, 27339137, 26375259, 25119034, 26375003, 37275856, 27383986, 27418190, 29195811, 33883744, 29339744, 24879791
Follows, from another pathway: CASP4 autocatalysis on LPS micelles (in CASP4 inflammasome assembly); CASP4 autocatalysis on the bacterial surface (in CASP4 inflammasome assembly)
Next: step 7, step 12, step 11

Step 5. ELANE cleaves GSDMD
GSDMD → GSDMD(1-268) + GSDMD(269-484)
Takes place in: cytosol
Catalyst: ELANE, serine-type endopeptidase activity (EC 3.4.21.-)
In neutrophils, gasdermin D (GSDMD) is cleaved by the serine protease, neutrophil elastase (NE or ELANE), which is released from the granules to cytosol during formation of neutrophil extracellular traps (NET) (Sollberger G et al. 2018; Kambara H et al. 2018). The process of NET formation and NET release is called NETosis, a programmed neutrophil cell death, which is induced in response to microbial infection and endogenous danger signals (reviewed in Papayannopoulos V 2018; Vorobjeva NV & Chernyak BV 2020). NETosis is characterized by the release of granule components such as ELANE or MPO into the cytosol, as well as chromatin decondensation associated with histone modification (reviewed in Papayannopoulos V 2018; Vorobjeva NV & Chernyak BV 2020). Although NETs may protect the host against microbes, excessive NET formation can contribute to the pathogenesis of immune‑related diseases (reviewed in Papayannopoulos V 2018; Mutua V & Gershwin LJ 2020).
The cleavage of GSDMD by human neutrophil lysate was inhibited by ELANE‑specific inhibitors in a dose‑dependent manner (Kambara H et al. 2018). The identified ELANE cleavage site C268 in human GSDMD is different from the caspase cleavage site D275 and is not conserved between humans and mice (Kambara H et al. 2018). The N‑terminal fragment of GSDMD (1‑268) formed oligomers and induced lytic cell death upon overexpression in human embryonic kidney HEK293 cells (Kambara H et al. 2018). High‑resolution total internal reflection fluorescence (TIRF) microscopy showed that after NET formation GSDMD localized to the plasma membrane in human primary neutrophils (Sollberger G et al. 2018). These data suggest that GSDMD cleavage by ELANE at D268 induces lytic cell death in neutrophils (Sollberger G et al. 2018; Kambara H et al. 2018). In addition, the N‑terminal fragment of GSDMD was shown to target azurophilic (primary) granules and autophagosomes in human and murine neutrophils (Karmakar M et al. 2020). In this study the N‑terminal fragment of GSDMD facilitated release of ELANE into the cytosol by permeabilization of azurophilic granules and secretion of IL‑1β via an autophagy machinery‑dependent pathway (Karmakar M et al. 2020).
Evidence (PubMed): 32371889, 29539421, 33202203, 32740860, 28990587, 30143555
Next: step 7, step 12, step 11

Step 6. CASP1 cleaves GSDMD
GSDMD → GSDMD(276-484) + GSDMD(1-275)
Takes place in: cytosol
Catalyst: Caspase-1 tetramer, cysteine-type endopeptidase activity (EC 3.4.22.-)
Inhibited by: S-(2-succinyl)-C191-GSDMD | Caspase-3
Inflammatory caspase‑1 (CASP1) is activated within the canonical inflammasome, a multiprotein complex assembled in response to sensing of pathogen‑derived particles or host‑derived danger signals (reviewed in Kelley N et al. 2019; Zheng D et al. 2020). Activated, CASP1 cleaves gasdermin D (GSDMD) within the central linker region generating a 31‑kDa N‑terminal fragment (GSDMD (1‑275)) which has an intrinsic pore‑forming activity to execute pyroptosis and a 22‑kDa C‑terminal fragment (GSDMD (276‑484)) which otherwise inhibits cell death through intramolecular domain association (Shi J et al. 2015; Ding J et al. 2016; Sborgi L et al. 2016; Liu Z et al. 2019; Yang J et al. 2018; Kuang S et al. 2017). The expression of GSDMD (1‑275) in human embryonic kidney 293 (HEK293) cells induced pyroptosis (Shi J et al. 2015). The catalytic domain of CASP1 was found to directly bind to GSDMD or its cleavage site peptide, FLTD (Yang J et al. 2018). A GSDMD‑derived inhibitor, N‑acetyl‑Phe‑Leu‑Thr‑Asp‑chloromethylketone (Ac‑FLTD‑CMK), inhibited GSDMD cleavage in vitro and suppressed pyroptosis downstream of both canonical and noncanonical inflammasomes. The structure of human CASP1 in complex with Ac‑FLTD‑CMK revealed extensive enzyme–inhibitor interactions involving both hydrogen bonds and hydrophobic contacts (Yang J et al. 2018). The most critical element determining the specific targeting of GSDMD by CASP1 as well as CASP4/5 and mouse Casp11 is a hydrophobic surface on the C‑terminal fragment (GSDMD (276‑484)) that is recognized by a short two-stranded β sheet at the dimer interface of the caspases, which leads to an unconventional tetrapeptide (cleavage-site sequence)-independent cleavage of GSDMD (Wang K et al. 2020; Liu Z et al. 2020). In addition, biochemical and structural studies of human GSDMD and mouse GSDMA3 showed the auto‑inhibitory conformation of gasdermin domains which is released upon interdomain cleavage by inflammatory caspases, including CASP1 (Shi J et al. 2015; Ding J et al. 2016; Liu Z et al. 2019; Yang J et al. 2018; Kuang S et al. 2017; reviewed in Orning P et al. 2019). Thus, the CASP1‑mediated cleavage is thought to release the cytotoxic GSDMD (1‑275) from intramolecular autoinhibition by the C‑terminal fragment of GSDMD. The N‑terminal domain GSDMD (1‑275) binds and inserts into lipid membranes where it assembles into pores 10‑16 nm in diameter (Ding J et al. 2016; Sborgi L et al. 2016). GSDMD pores facilitate the secretion of active forms of interleukin‑1β (IL‑1β) and IL‑18 from pyroptotic cells (Shi J et al. 2015; He W et al. 2015; Ding J et al. 2016; Evavold CL et al. 2018). "The increasing abundance of membrane pores ultimately leads to membrane rupture and pyroptosis, releasing the entire cellular contents" ‑ Feng S et al. 2018.
This Reactome event shows CASP1‑mediated cleavage of GSDMD at D275.
Where:
  Caspase-1 tetramer = complex of 2 Caspase-1 p10/p20 dimer
  Caspase-1 p10/p20 dimer = complex of CASP1(317-404), CASP1(120-297)
  S-(2-succinyl)-C191-GSDMD: with S-(2-succinyl)-L-cysteine at 191
Evidence (PubMed): 29990470, 32109412, 31097341, 28928145, 27281216, 29177860, 29891674, 31548300, 26375003, 27418190, 29195811, 32553275, 26611636
Follows, from another pathway: Caspase-1 active tetramer formation (in Purinergic signaling in leishmaniasis infection)
Next: step 7, step 12, step 11

Step 7. GSDMD (1-275) binds PIPs
GSDMD(1-275) [cytosol] + PIPs [plasma membrane] → GSDMD (1-275):PIPs [plasma membrane]
Human gasdermin D (GSDMD) is a member of the gasdermin (GSDM) protein family, which is processed by inflammatory caspases and cleaved into N‑terminal (GSDMD(1‑275)) and C‑terminal (GSDMD(276‑484)) fragments (Shi et al. 2015). The N‑terminal fragment of GSDMD (1‑275) by itself caused pyroptosis when expressed ectopically in human embryonic kidney HEK293 cells, whereas the overexpression of the GSDMD C‑terminus was found to block pyroptosis (Shi et al, 2015). The N‑terminal fragment, GSDMD (1‑275), targets and permeabilizes cellular membranes by assembling transmembrane pores (Ding et al, 2016; Liu X et al, 2016; Sborgi et al, 2016; Mulvihill et al. 2018). High‐resolution (≤ 2 nm) atomic force microscopy (AFM) showed that the N‑terminal fragment of GSDMD inserts into various lipid membranes (Mulvihill E et al. 2018). The lipid composition of the membrane was found to directly influence the ability of GSDMD to permeabilize liposomes (Ding et al, 2016; Liu et al, 2016; Mulvihill et al. 2018). Whereas phosphoinositides (PIPs) facilitated binding of GSDMD (1‑275), cholesterol reduced insertion of GSDMD (1‑275) and pore formation (Ding et al, 2016; Sborgi et al, 2016; Mulvihill et al. 2018). Once inserted, GSDMD (1‑275) assembles arc‐, slit‐, and ring‐shaped oligomers (Ding et al, 2016; Liu et al, 2016; Sborgi et al, 2016; Mulvihill et al. 2018).
Where:
  PIPs = any of PIP3, PIP2, PI4P
  PIP3 = 1-phosphatidyl-1D-myo-inositol 3,4,5-trisphosphate(7-)
  PIP2 = 1-phosphatidyl-1D-myo-inositol 4,5-bisphosphate(5-)
  PI4P = 1-phosphatidyl-1D-myo-inositol 4-phosphate
  GSDMD (1-275):PIPs = complex of GSDMD(1-275), PIPs
Evidence (PubMed): 29898893, 26375003, 27383986, 29990470, 27418190, 27281216
Next: step 8

Step 8. GSDMD oligomerizes into arc-, slit-shaped structures
2 GSDMD(1-275) [cytosol] + GSDMD (1-275):PIPs [plasma membrane] → GSDMD oligomer:PIPs [plasma membrane]
Inhibited by: dithiocarb-C191-GSDMD(1-275) [cytosol]
Gasdermin D (GSDMD) is a member of the gasdermin (GSDM) protein family, which is processed by inflammatory caspases and cleaved into an N‐terminal (GSDMD(1-275)) and a C‐terminal (GSDMD (276-484)) fragments (Shi J et al, 2015). Once GSDMD is cleaved, the N-terminal fragment of GSDMD (1-275) targets and permeabilizes cellular membranes by assembling transmembrane pores (Ding J et al, 2016; Liu X et al, 2016; Sborgi L et al, 2016). High‐resolution (≤ 2 nm) atomic force microscopy (AFM) showed that GSDMD N-terminus inserts into various lipid membranes (Mulvihill E et al. 2018). Once inserted, the N-terminal fragment of GSDMD assembles arc‐, slit‐, and ring‐shaped oligomers, which eventually incorporate additional oligomers and transform into larger thermodynamically stable ring‐shaped oligomers (Mulvihill E et al. 2018).
Where:
  GSDMD oligomer:PIPs = complex of 3 GSDMD(1-275), PIPs
  dithiocarb-C191-GSDMD(1-275): with modified L-cysteine residue at 191
Evidence (PubMed): 29898893, 26375003, 27383986, 27418190, 27281216
Next: step 9

Step 9. GSDMD forms ring‐shaped oligomers
3 GSDMD oligomer:PIPs → GSDMD pore complex
Takes place in: plasma membrane
Inhibited by: ESCRT-III [cytosol] | dithiocarb-C191-GSDMD(1-275) [cytosol]
Gasdermin D (GSDMD) is cleaved by inflammatory caspases into an N‐terminal (GSDMD(1-275)) and a C‐terminal (GSDMD (276-484)) fragment (Shi et al, 2015). The liposome-based assays indicated that the N-terminal doman of GSDMD (1-275) binds membrane lipids assembling large pores (Ding J et al. 2016; Liu X et al. 2016). High‐resolution (≤ 2 nm) atomic force microscopy (AFM) showed that the GSDMD N-terminus inserts into various lipid membranes (Mulvihill E et al. 2018). Once inserted, the N-terminal fragment of GSDMD assembles arc‐, slit‐, and ring‐shaped oligomers, which eventually can incorporate additional oligomers and transform into larger thermodynamically stable ring‐shaped oligomers (Mulvihill E et al. 2018). Ca2+ influx through GSDMD pores was shown to recruit the endosomal sorting complexes required for transport (ESCRT) machinery to damaged areas of the plasma membrane, leading to membrane repair. ESCRT-III–dependent membrane repair is thought to negatively regulate cell death and interleukin (IL)-1β, IL18 secretion following inflammasome activation (Rühl S et al. 2018).
Where:
  GSDMD pore complex = complex of 3 GSDMD oligomer:PIPs
  ESCRT-III = complex of CHMP4, CHMP7, CHMP2, CHMP3, CHMP6
  CHMP4 = any of CHMP4A, CHMP4B, CHMP4C
  CHMP2 = any of CHMP2A, CHMP2B
Evidence (PubMed): 29898893, 26375003, 27383986, 30467171, 27418190, 27281216

Step 10. Interleukin-1 family are secreted
Interleukin-1 family [cytosol] → Interleukin-1 family [extracellular region]
Positive regulators: GSDMD pore complex [plasma membrane]
Interleukin-1β (IL-1β) lacks signal sequences for compartmentation within the Golgi and classical secretory vesicles, so release of the mature form to extracellular compartments requires nonclassical mechanisms of secretion which are poorly understood (Eder C 2009; Piccioli P & Rubartelli A 2013). Several secretory pathways were proposed involving secretory lysosomes, exosomes, microvesicles, and autophagic vesicles, possibly through a mechanism similar to chaperone-mediated autophagy (CMA) (Andrei C et al. 2004; Ward JR et al. 2010; MacKenzie A et al. 2001; Gudipaty L et al. 2003; Qu Y et al. 2007; Iula L et al. 2018: reviewed by Eder C 2009; Piccioli P & Rubartelli A 2013; Claude-Taupin A et al. 2018). Further, the route of IL-1β secretion was found to be dependent on the type and strength of the inflammatory stimuli (Semino C et al. 2018; Sitia R & Rubartelli A 2018). Thus, in primary human monocytes small trauma or low pathogen load (LPS) activated a pathway involving secretory lysosomes that allows slow release of IL-1β, followed by apoptotic cell death that switches off the inflammatory response (Semino C et al. 2018). Differently, a stronger stimulus (LRZ) resulted in gasdermin D (GSDMD) cleavage with generation of the N-terminal domain that assembles in N-rings with formation of pores through which IL-1β can be externalized: this pathway of secretion is followed by pyroptosis, with membrane ruptures through which DAMPs can leave cells, further amplifying the inflammatory response (Semino C et al. 2018). Caspase-8 and FADD are required for NLRP3 inflammasome activation and IL-1β release (Gurung P et al. 2014, 2016).
Where:
  Interleukin-1 family = any of IL1B(117-269), IL18(37-193), 2xMyri-IL1A
  2xMyri-IL1A: with N6-myristoyl-L-lysine at 82, N6-myristoyl-L-lysine at 83
Evidence (PubMed): 27071119, 20495003, 15192144, 29571971, 12660148, 30352992, 11728343, 24453255, 17641058, 24201029, 19250700
Follows, from another pathway: Interleukin-1 family precursors are cleaved by caspase-1 (in Purinergic signaling in leishmaniasis infection); CASP4 cleaves IL18 at D36 (in CASP4-mediated substrate cleavage); CASP4 cleaves IL1B at D116 (in CASP4-mediated substrate cleavage); CASP5 cleaves IL18 at D36 (in CASP5-mediated substrate cleavage)
Leads on, in another pathway, to: IL1B,Myr82K-Myr83K-IL1A:IL1R1 (in Interleukin-1 signaling); Interleukin-1 receptor type 2 binds Interleukin 1 (in Interleukin-1 signaling)

Step 11. GSDMD (1-275) binds cardiolipin
GSDMD(1-275) [cytosol] + CL [mitochondrial outer membrane] → GSDMD(1-275):cardiolipin [mitochondrial outer membrane]
Gasdermin D (GSDMD) is cleaved by inflammatory caspases (CASP) downstream of inflammasome activation (Shi J et al. 2015). The released N‑terminal fragment of GSDMD (1‑275) targets the plasma membrane to drive pyroptosis. In addition, GSDMD (1‑275) can bind to and permeabilize liposomes containing cardiolipin, a phospholipid found on the mitochondrial membrane and bacterial membranes (Ding J et al. 2016; Liu X et al. 2016). Although cardiolipin is primarily located in the inner mitochondrial membrane, the outer mitochondrial membrane also contains around 10‑20% cardiolipin and cardiolipin has been shown to translocate in a regulatable manner between the compartments (Liu et al. 2003; reviewed in Dudek J 2017). Further, upon expression in human embryonic kidney 293T (HEK293T) cells, GSDMD (1‑275) induces cytochrome c (CYCS) release from the mitochondria leading to the CASP3 activation (Rogers C et al. 2019). In a mouse model of inflammatory lung injury, lipopolysaccharide (LPS) triggered caspase‑11‑mediated cleavage of mouse GSDMD, which formed pores on the mitochondrial membrane and induced mitochondrial DNA (mtDNA) release into the cytosol of endothelial cells (Huang LS et al. 2020). Moreover, single‑cell analysis of pyroptosis dynamics in mouse macrophages revealed that GSDMD disrupts the mitochondrial membrane potential and leads to mitochondrial decay that precedes pyroptotic cell lysis (de Vasconcelos NM et al. 2019). These data suggest that the N‑terminal fragment of GSDMD binds mitochondrial cardiolipin and forms pores triggering the release of mitochondrial proteins and DNA, however, the physiological relevance of this event remains to be determined.
This Reactome event describes the GSDMD (1‑275) binding to mitochondrial cardiolipin leading to CYCS release.
Where:
  CL = cardiolipin
  GSDMD(1-275):cardiolipin = complex of GSDMD(1-275), CL
Evidence (PubMed): 29898893, 30976076, 26375003, 29666477, 27383986, 32164878, 27281216, 14573790, 29034233

Step 12. GSDMD (1-275) binds bacterial cardiolipin
GSDMD(1-275) [cytosol] + cardiolipin [plasma membrane] → GSDMD(1-275):cardiolipin [plasma membrane]
The N-terminal domain of gasdermin D (GSDMD(1-275), also known as GSDMD-NT) binds to cardiolipin, a lipid found on the bacterial cell membrane, and oligomerizes to form pores on the bacterial cell membrane (Ding J et al. 2016; Liu X et al. 2016). GSDMD(1-275) was reported to damage and lyse Gram-positive and Gram-negative bacteria directly, including Escherichia coli, Staphylococcus aureus and Bacillus megaterium protoplasts (Ding J et al. 2016; Liu X et al. 2016). GSDMD(1-275) also interacts with cardiolipin present in the inner leaflet of the host mitochondrial membrane (Rogers C et al. 2019). However, it is not known how GSDMD can pass the outer membrane to access the inner member if it can disrupt the bacterial and mitochondrial membrane under physiological conditions.
Evidence (PubMed): 30976076, 27383986, 27281216

Step 13. Disulfiram covalently modifies Cys191 in GSDMD
GSDMD(1-275) + Antabuse → dithiocarb-C191-GSDMD(1-275) + diethyldithiocarbamic acid
Takes place in: cytosol
During inflammation, the inflammatory caspase‑1 (CASP1) can be activated downstream of canonical inflammasome activation in response to sensing of pathogen‑derived particles or host‑derived danger signals (reviewed in Kelley N et al. 2019; Zheng D et al. 2020). The non‑canonical inflammasome assembly is mediated by CASP4, CASP5 in humans and CASP11 in mice upon sensing intracellular bacterial lipopolysaccharide (LPS) (Vigano E et al. 2015; Kayagaki N et al. 2015). Activated inflammatory caspases induce a proinflammatory cell death known as pyroptosis via the proteolytic processing of gasdermin D (GSDMD) (Shi J et al. 2015; Kayagaki N et al. 2015; He W et al. 2015; Ding J et al. 2016; Liu X et al. 2016; Sborgi L et al. EMBO J 2016). Intact GSDMD cannot form pores due to the inhibitory function of its C-terminal domain. Caspase‑mediated cleavage of GSDMD releases the C‑terminal fragment of GSDMD (276‑484) (Shi J et al. 2015), enabling the N‑terminal fragment of GSDMD (1‑275) to form pores in cellular membranes leading to cytokine release and pyroptosis (Ding J et al. 2016; Liu X et al. 2016; Sborgi L et al. 2016; Mulvihill E et al. 2018). Disulfiram, the thiol‑reactive drug also known as antabuse, was found to inhibit nigericin‑induced NLRP3‑mediated pyroptosis and inflammatory cytokine release in LPS‑primed human monocytic THP‑1 cells (Hu JJ et al. 2020). Similar results were obtained for the non‑canonical (caspase‑11‑dependent) mouse inflammasome pathway induced by LPS electroporation in mouse immortalized bone marrow‑derived macrophages (iBMDMs) (Hu JJ et al. 2020). Nano‑liquid chromatography‑tandem mass spectrometry (nano‑LC‑MS/MS) identified a dithiodiethylcarbamoyl adduct of Cys191 in human GSDMD suggesting that disulfiram covalently modified Cys191 of GSDMD. The importance of Cys191 of GSDMD for disulfiram activity was further confirmed by a site‑directed mutational analysis (Hu JJ et al. 2020). In line with these findings, necrosulfonamide (NSA) was identified as a potent inhibitor of pyroptosis by targeting GSDMD at Cys191 (Rathkey JK et al. 2018), and dimethyl fumarate modifies Cys191 to form S-(2-succinyl)-cysteine and block pyroptosis (Humphries F et al. 2020). Cys191 in human GSDMD (corresponding to Cys192 in mouse) is thought to be critical for the GSDMD oligomerization and pore formation (reviewed in Pandeya A et al. 2019). Further, disulfiram allowed cleavage of pro‑interleukin 1β (IL‑1β) and GSDMD, but abrogated GSDMD pore formation and blocked IL‑1β release in human and mouse cells (Hu JJ et al. 2020). Moreover, GSDMD‑mediated pyroptosis when overactivated can lead to sepsis. Elevated levels of GSDMD were noted in microparticles isolated from plasma of septic patients (Homsy E et al. 2019). In the murine sepsis model, GSDMD‑deficient mice showed significantly improved survival compared to the wild type mice (Kambara H et al. 2018). Disulfiram activity protected mice from LPS‑induced septic shock (Hu JJ et al. 2020). The data suggest that disulfiram blocks GSDMD pore formation and pyroptosis by modifying Cys191 of GSDMD and point to the possibility of using disulfiram to counteract human diseases due to excessive inflammation (Hu JJ et al. 2020).
Where:
  Antabuse = disulfiram [Guide to Pharmacology:7168]
Evidence (PubMed): 32550001, 26508369, 27932073, 31284572, 27281216, 31191857, 30143556, 26375259, 29898893, 26375003, 27383986, 29539421, 27418190, 32166281, 26611636, 32367036, 32820063

Step 14. CASP3 cleaves GSDMD
GSDMD → GSDMD(1-87) + GSDMD(88-484)
Takes place in: cytosol
Catalyst: Caspase-3, cysteine-type endopeptidase activity (EC 3.4.22.-)
During apoptosis, activated caspase-3 (CASP3) and to a lesser degree CASP7 inactivate gasdermin D (GSDMD) by cleaving GSDMD at position D87 generating p20 (GSDMD(1-87)) and p43 (GSDMD(88-484)) fragments (Taabazuing CY et al. 2017). This cleavage site is evolutionarily conserved and lies within the N-terminal fragment (p30, GSDMD(1-275)) that forms membrane pores. Proteolysis at this site renders GSDMD incapable of activating pyroptosis (Taabazuing CY et al. 2017). This pathway does not seem to play a key role during animal development as wild-type and Gsdmd-deficient mice both develop normally.
Evidence (PubMed): 28392147

Step 15. Dimethyl fumarate modifies Cys191 in GSDMD
fumarate analogs + GSDMD → S-(2-succinyl)-C191-GSDMD
Takes place in: cytosol
During inflammation, the inflammatory caspase‑1 (CASP1) can be activated downstream of canonical inflammasome activation in response to sensing of pathogen‑derived particles or host‑derived danger signals (reviewed in Kelley N et al. 2019; Zheng D et al. 2020). The non‑canonical inflammasome assembly is mediated by CASP4, CASP5 in humans and CASP11 in mice upon sensing intracellular bacterial lipopolysaccharide (LPS) (Vigano E et al. 2015; Kayagaki N et al. 2015). Activated inflammatory caspases induce a proinflammatory cell death known as pyroptosis via the proteolytic processing of gasdermin D (GSDMD) (Shi J et al. 2015; Kayagaki N et al. 2015; He W et al. 2015; Ding J et al. 2016; Liu X et al. 2016; Sborgi L et al. EMBO J 2016). Intact GSDMD cannot form pores due to the inhibitory function of its C-terminal domain. Caspase‑mediated cleavage of GSDMD releases the C‑terminal fragment of GSDMD (276‑484) (Shi J et al. 2015), enabling the N‑terminal fragment of GSDMD (1‑275) to form pores in cellular membranes leading to cytokine release and pyroptosis (Ding J et al. 2016; Liu X et al. 2016; Sborgi L et al. 2016; Mulvihill E et al. 2018). Dimethyl fumarate (DMF, trade name:Tecfidera®) was found to modify Сys191 of GSDMD to form S-(2-succinyl)-cysteine, a process known as succination of proteins (Humphries F et al. 2020). Cys191 in human GSDMD (corresponding to Cys192 in mouse) is thought to be critical for the GSDMD oligomerization and pore formation (reviewed in Pandeya A et al. 2019). DMF inhibited cell death and lactate dehydrogenase (LDH) release in LPS-primed mouse macrophages and human monocyte-like THP-1 cell in response to nigericin. Similarly, two fumarate analogs, diroximel fumarate (trade name: Vumerity®) and tepilamide fumarate, also blocked LPS-nigericin-induced pyroptosis and formation of GSDMD (1‑275) (Humphries F et al. 2020). Treatment with DMF is thought to inhibit the interaction of GSDMD with CASP1, cleavage by CASP1 and oligomerization of GSDMD (Humphries F et al. 2020). Moreover, GSDMD‑mediated pyroptosis when overactivated can lead to sepsis. Elevated levels of GSDMD were noted in microparticles isolated from plasma of septic patients (Homsy E et al. 2019). In the murine sepsis model, Gsdmd‑deficient mice showed significantly improved survival compared to the wild type mice (Kambara H et al. 2018). Treatment with fumarate protected mice from LPS‑induced septic shock (Humphries F et al. 2020). In addition, Gsdmd-/- mice are protected from disease in mouse models of familial Mediterranean fever and multiple sclerosis (MS) (Kanneganti A et al. 2018; Li S et al. 2019). Administration of DMF reduced GSDMD-driven responses in these mouse models (Humphries F et al. 2020). Further, DMF reduced levels of both interleukin (IL)-1β and GSDMD (1‑275) in peripheral blood mononuclear cells (PBMCs) from patients with MS. The data suggest that DMF blocks GSDMD pore formation and pyroptosis by modifying Cys191 of GSDMD (Humphries F et al. 2020). Endogenous fumarate may also inactivate GSDMD by succinating Cys191 (Humphries F et al. 2020).
This Reactome event shows the covalent modification of GSDMD, namely S-(2-succinyl)-Cys191-GSDMD, formed by a Michael addition reaction between DMF and the reactive thiol group on Cys191 of GSDMD.
Where:
  fumarate analogs = any of DMF, Vumerity®
  DMF = dimethyl fumarate [Guide to Pharmacology:7045]
  Vumerity® = diroximel fumarate [Guide to Pharmacology:10525]
Evidence (PubMed): 31467036, 32550001, 26508369, 31284572, 27281216, 31191857, 26375259, 29898893, 26375003, 27383986, 29539421, 27418190, 32166281, 26611636, 32820063, 29793924

Step 16. TP53 or TP63 binds the GSDME gene
p-S15,S20-TP53,TP63 + GSDME gene → TP53, TP63:GSDME gene
Takes place in: nucleoplasm
Gasdermin E (GSDME, also known as DFNA5) was identified as a direct target gene of the transcription factor p53 (Masuda Y et al. 2006). Increased expression of GSDME in a human hepatocellular carcinoma cell line (HepG2) treated with H2O2, UV (30 J/m2) or gamma rays (50 Gy) was p53‑dependent. A chromatin immunoprecipitation (ChIP) assay using HepG2 identified a potential p53‑binding site in intron 1 of the GSDME gene. A luciferase reporter gene assay using human non‑small cell lung carcinoma H1299 cells further confirmed that the site is the p53‑responsive sequence involved in the recruitment of TP53 (p53) to the GSDME gene. In addition, P63γ and p73β also upregulated GSDME in human breast cancer MCF7 cells treated with demethylating agent 5‑aza‑2'‑deoxycytidine (DAC), suggesting that the GSDME expression can be regulated by multiple members of the p53 family (Fujikane T et al. 2010).
Where:
  p-S15,S20-TP53,TP63 = any of p-S15,S20-TP53 Tetramer, p63 tetramer
  p-S15,S20-TP53 Tetramer = complex of 4 p-S15,S20-TP53
  p-S15,S20-TP53: with O-phospho-L-serine at 20, O-phospho-L-serine at 15
  p63 tetramer = complex of 4 TP63
  TP53, TP63:GSDME gene = complex of p-S15,S20-TP53,TP63, GSDME gene
Evidence (PubMed): 16897187, 19859801
Follows, from another pathway: CHEK2 phosphorylates TP53 (in Stabilization of p53); CHEK1 phosphorylates TP53 (in G2/M DNA damage checkpoint); PLK3 phosphorylates TP53 (in Regulation of TP53 Activity through Phosphorylation)
Next: step 17

Step 17. GSDME expression mediated by TP53, TP63
GSDME gene [nucleoplasm] → GSDME [cytosol]
Positive regulators: TP53, TP63:GSDME gene [nucleoplasm] (active unit: p-S15,S20-TP53,TP63)
Gasdermin E (GSDME, also known as DFNA5) was identified as a direct target gene of the transcription factor p53 (Masuda Y et al. 2006). Increased expression of GSDME in a human hepatocellular carcinoma cell line (HepG2) treated with H2O2, UV (30 J/m2) or gamma rays (50 Gy) was p53‑dependent. TP53 (p53) induced GSDME expression via a specific p53 binding site in intron 1 of the GSDME gene (Masuda Y et al. 2006). In addition, P63γ and p73β also upregulated GSDME in demethylating agent 5‑aza‑2'‑deoxycytidine (DAC)‑treated human breast cancer MCF7 cells, suggesting that the GSDME expression can be regulated by multiple members of the p53 family (Fujikane T et al. 2010).
Evidence (PubMed): 16897187, 19859801
Next: step 18, step 19

Step 18. GZMB cleaves GSDME
GSDME → GSDME(1-270) + GSDME (271-496)
Takes place in: cytosol
Catalyst: GZMB, serine-type endopeptidase activity (EC 3.4.21.-)
Granzyme B (GZMB) belongs to a family of serine proteases stored in the cytotoxic granules of natural killer (NK) cells and cytotoxic T lymphocytes. GZMB weakly cleaves recombinant gasdermin E (GSDME) in vitro and in lysates from GSDME‑overexpressing human embryonic kidney 293T (HEK293T) cells (Zhang Z et al. 2020). Mutational analysis suggests that GZMB activates GSDME at the same site (D270) as caspase‑3 (CASP3). In the presence of perforin (PFN), GZMB cleaved GSDME in human neuroblastoma SH‑SY5Y cells inducing pyroptotic cell death. Despite that direct targeting of GSDME by GZMB is not efficient, GSDME can be cleaved by CASP3. Activation of CASP3 by GZMB was also detected in GZMB +PFN ‑treated SH‑Y5Y cells (Zhang Z et al. 2020). In addition, human NK line YT or NK‑92 triggered pyroptosis in GSDME‑overexpressing HeLa cells in both CASP3‑dependent and ‑independent manners. The data suggest that GZMB released from killer cytotoxic lymphocytes may induce GSDME‑dependent lytic cell death in tumor targets via GZMB/CASP3‑mediated cleavage of GSDME (Zhang Z et al. 2020). Similar findings were reported for chimeric antigen receptor (CAR) T cells that release a large amount of PFN and GZMB and result in the activation of GSDME in B leukemic cells leading to cell pyroptosis (Liu Y et al. 2020).
Evidence (PubMed): 32188940, 31953257
Next: step 20, step 23

Step 19. CASP3 cleaves GSDME
GSDME → GSDME(1-270) + GSDME (271-496)
Takes place in: cytosol
Catalyst: Caspase-3, cysteine-type endopeptidase activity (EC 3.4.22.-)
Gasdermin E (GSDME, also known as DFNA5) was identified as a substrate of activated caspase‑3 (CASP3), the executioner caspase of apoptotic cell death (Wang Y et al. 2017; Rogers C et al. 2017). GSDME can switch TNF‑ or chemotherapy drug‑induced CASP3‑mediated apoptosis to secondary necrosis/pyroptosis (Wang Y et al. 2017; Rogers C et al. 2017; Zhang CC et al. 2019; Zhang J et al. 2020; Zhang Z et al. 2020; reviewed in Jiang M et al. 2020). The expression level of GSDME determines the type of cell death (Wang Y et al. 2017). CASP3‑mediated cleavage of GSDME drives pyroptosis in GSDME‑expressing cells, including normal and certain types of cancer cells, while cells lacking sufficient levels of GSDME undergo apoptosis without progression into pyroptosis or secondary necrosis (Wang Y et al. 2017; reviewed in Jiang M et al. 2020). CASP3 cleaves GSDME in the linker after Asp270, generating the GSDME N‑terminal fragment GSDME(1-270) that disrupts cell membranes and induces secondary necrotic/pyroptotic cell death (Wang Y et al. 2017; Rogers C et al. 2017). GSDME D267A and GSDME D270A mutations resisted cleavage in TNF‑stimulated HeLa cells and showed no death‑switching activity (Wang Y et al. 2017). The processing of GSDME was inhibited by the specific CASP3 inhibitor (zDEVD) in GSDME‑expressing human neuroblastoma SH‑SY5Y (Zhang J et al. 2020) and colon cancer HT‑29 and HCT116 cells (Yu J et al. 2019) upon treatment with a chemotherapeutic drug. Similarly, a specific CASP3 inhibitor and a pan‑caspase inhibitor (zVAD) suppressed drug‑induced GSDME(1-270) generation and reduced pyroptosis in human lung cancer A549 cells (Zhang CC et al. 2019; Zhang J et al. 2020). In addition, GSDME(1-270) was shown to permeabilize the mitochondrial membrane, releasing cytochrome c and activating the apoptosome in GSDME‑expressing human embryonic kidney (HEK293) cells (Rogers C et al. 2019). The release of cytochrome c and CASP3 activation in response to apoptotic stimuli were significantly reduced in GSDME‑deficient human T‑lymphoblastic (CEM‑C7) cells (Rogers C et al. 2019). Moreover, GSDME deficiency accelerated cell growth in human melanoma cell line (MeWo) and in mouse models of melanoma, colon (CT26) and breast (EMT6) tumors (Lage H et al. 2001; Zhang Z et al. 2020). Gsdme‑/‑ mice were protected from chemotherapy‑induced tissue damage (Wang Y et al. 2017). These data suggest that GSDME may have cytotoxic effects in tumor cells by triggering pyroptotic cell death. GSDME‑induced pyroptosis was shown to suppress tumor growth by increasing anti‑tumor functions of tumor‑infiltrating NK and CD8+ T killer lymphocytes (Zhang Z et al. 2020). Cancer‑related GSDME mutations significantly reduced lactate dehydrogenase (LDH) release, a hallmark of lytic cell death (Zhang Z et al. 2020). The tumor suppressor role of GSDME is further supported by studies showing reduced expression of GSDME due to increased methylation of the GSDME gene promoter in primary gastric tumors, colorectal adenocarcinomas and breast tumors (Akino K et al. 2006; Kim MS et al. 2008; Yokomizo K et al. 2012; Croes L et al. 2017; Ibrahim J et al. 2019). GSDME‑deficient tumors are associated with reduced survival in patients (reviewed in Xia X et al. 2019). Thus, CASP3 can induce pyroptosis and apoptosis in a manner that is dependent on the expression level of GSDME. GSDME was dispensable for the regulation of pyroptosis in human Jurkat T cells and THP‑1 monocytes (Tixeira R et al. 2018). In line with this study, GSDME was not required for pyroptosis in mouse Casp1‑and Casp11‑deficient bone marrow‑derived macrophages (BMDMs) treated with flagellin, cytochrome c or Fas ligand (Lee BL et al. 2018). Together, these findings suggest that factors in addition to the ones annotated here play a role in connecting apoptosis and pyroptosis, which has been shown in the context of PANoptosis (Karki R et al. 2021).
This Reactome event shows CASP3‑mediated cleavage of GSDME at D270.
Evidence (PubMed): 30976076, 32188940, 30564238, 30710195, 28404884, 33133646, 22493364, 31501419, 11297734, 28045099, 28459430, 32565942, 33278357, 30993897, 29491424, 18346456, 18223688, 17083569, 30804337
Follows, from another pathway: Activation of caspase-3 (in Ligand-independent caspase activation via DCC); Cleavage of Procaspase-3 by the apoptosome (in Activation of caspases through apoptosome-mediated cleavage)
Next: step 20, step 23

Step 20. GSDME (1-270) binds PIPs
GSDME(1-270) [cytosol] + PIPs [plasma membrane] → GSDME (1-270):PIPs [plasma membrane]
Gasdermin E (GSDME/DFNA5) cleavage at D270 by caspase‑3 (CASP3) or by granzyme B (GZMB ) liberates the N‑terminal fragment of GSDME (GSDME(1-270)), which moves to the plasma membrane where it strongly binds to inner leaflet lipids such as phosphatidylinositol (4,5)‑bisphosphate (Rogers C et al. 2017; Wang Y et al. 2017). Residues 1–56 of GSDME include 19 hydrophobic ones thought to be involved in membrane targeting and penetration (Rogers C et al. 2017). Upon cleavage by CASP3, the liberated N‑terminal fragment of GSDME forms pores in the plasma membrane to either drive cells directly into pyroptosis or induce secondary necrosis after apoptosis in cells with low expression level of GSDME (that is insufficient to override the CASP3-mediated apoptotic program) (Rogers C et al. 2017; Wang Y et al. 2017).
Where:
  GSDME (1-270):PIPs = complex of GSDME(1-270), PIPs
Evidence (PubMed): 28045099, 28459430
Next: step 21

Step 21. GSDME oligomerizes
GSDME (1-270):PIPs [plasma membrane] + 2 GSDME(1-270) [cytosol] → GSDME oligomer:PIP [plasma membrane]
The N‑terminal fragment of gasdermin E (GSDME(1-270)) produced by cleavage by caspase-3 (CASP3) or granzyme B (GZMB) targets the plasma membrane (Rogers C et al. 2017; Wang Y et al. 2017). In vitro oligomerization assays showed that GSDME(1-270) formed dimers and high‑molecular weight oligomers when incubated with purified cell membranes from human embryonic kidney 293 (HEK293T) cells (Rogers C et al. 2019). Structural and biochemical studies suggest that the N‑terminal fragments of gasdermins form membrane‑spanning pores allowing release of inflammatory molecules such as interleukin (IL)‑1β, IL‑18, and high‑mobility group box 1 (HMGB1) and eventually causing cell rupture (Shi J et al. 2015; Ding J et al. 2016; Liu X et al. 2016; Feng S et al. 2018; Mulvihill E et al. 2018). Phosphorylation of GSDME at T6 may influence its pore‑forming activity (Rogers C et al. 2019).
Where:
  GSDME oligomer:PIP = complex of 3 GSDME(1-270), 2 PIPs
Evidence (PubMed): 29898893, 30976076, 26375003, 27383986, 29990470, 27281216, 28045099, 28459430